NCKIPSD (NCK interacting protein with SH3 domain)
Signalling relations curated in SPIKE. Organism: Homo sapiens.

Interacts with: DMRTB1 (IP) [PMID 16189514, 16713569]; ABL1 [PMID 17474147]; COPS5 (Y2H) [PMID 15887118]; UBE2D4 (Y2H) [PMID 19690564]; FYN [PMID 17474147]; APOBEC3A [PMID 16253999]; FASLG [PMID 19807924]; CCNK (IP) [PMID 16713569]; BAIAP2 (IP) [PMID 16189514, 16713569]; GRB2 (IP) [PMID 16189514]; NCK2 (IP) [PMID 16189514, 16713569]; MTTP [PMID 17474147]; IMP3 (Y2H) [PMID 19060904]; YWHAG (Y2H) [PMID 17145710]; UBE2D1 (Y2H) [PMID 19690564]; UBE2D2 (Y2H) [PMID 19690564]; UBE2D3 (Y2H) [PMID 19690564]; SLK [PMID 17474147]; ZMYND10 (Y2H) [PMID 19690564]; MRPS9 (Y2H) [PMID 16169070]